MNXR198194: Leucoanthocyanidin dioxygenase

Reaction: 2-oxoglutarate + (2R,3S,4S)-leucocyanidin + O2 = (4S)-2,3-dehydroleucocyanidin + CO2 + H(+) + succinate + H2O
Mass and charge balanced.
Compounds:
- 2-oxoglutarate (MNXM1368744; chebi:16810), C5H4O5, charge -2, SMILES O=C([O-])CCC(=O)C(=O)[O-]
- (2R,3S,4S)-leucocyanidin (MNXM727079; chebi:11412), C15H14O7, charge 0, SMILES OC1=CC(O)=C2C(=C1)O[C@H](C1=CC(O)=C(O)C=C1)[C@@H](O)[C@H]2O
- O2 (MNXM735438; chebi:15379), O2, charge 0, SMILES O=O
- (4S)-2,3-dehydroleucocyanidin (MNXM1370059; chebi:138948), C15H11O7, charge -1, SMILES [O-]C1=C(C2=CC(O)=C(O)C=C2)OC2=CC(O)=CC(O)=C2[C@@H]1O
- CO2 (MNXM13; chebi:16526), CO2, charge 0, SMILES O=C=O
- H(+) (MNXM1; mnx:PROTON), H, charge 1, SMILES [H+]
- succinate (MNXM25; chebi:30031), C4H4O4, charge -2, SMILES O=C([O-])CCC(=O)[O-]
- H2O (WATER; mnx:WATER), H2O, charge 0, SMILES [H]O[H]
EC numbers: 1.14.20.4 (anthocyanidin synthase)

The same reaction in each source database:
- MetaCyc RXN-602 (Leucoanthocyanidin dioxygenase): (2R,3S,4S)-leucocyanidin + 2-oxoglutarate + dioxygen => (4S)-2,3-dehydro-leucocyanidin + succinate + CO2 + H2O
- Rhea 10764: (2R,3S,4S)-leucocyanidin + 2-oxoglutarate + O2 = (4S)-2,3-dehydroleucocyanidin + succinate + CO2 + H2O + H(+)
